Olfr1313 (MGI:MGI:3031147)
GO-CAM causal activity model. Organism: Mus musculus.

Annotated activities:
- Or4f60 acts causally upstream of or within G protein-coupled receptor signaling pathway [sequence alignment: PMID 14611657]
- Or4f60 acts causally upstream of or within sensory perception of smell [sequence alignment: PMID 14611657]
- Or4f60 has olfactory receptor activity [sequence alignment: PMID 14611657]
Other statements:
- Or4f60 (located in membrane) [sequence alignment: PMID 14611657]